EC 1.14.99.63: beta-carotene 4-ketolase (BRENDA) (part 2 of 2)

Tao, L.; Cheng, Q. Novel beta-carotene ketolases from non-photosynthetic bacteria for canthaxanthin synthesis (2004), Mol. Genet. Genomics, 272, 530-537 .
Organisms: Deinococcus radiodurans, Deinococcus radiodurans R1, Rhodococcus erythropolis, Rhodococcus erythropolis AN12
Protein: DR_0093 (Q9RY57) [Deinococcus radiodurans, Deinococcus radiodurans R1]; crtO (Q5IKE4) [Rhodococcus erythropolis, Rhodococcus erythropolis AN12]
Natural substrates and products: beta-carotene + 2 reduced acceptor + 2 O2 -> echinenone + 2 acceptor + 3 H2O [Rhodococcus erythropolis, Deinococcus radiodurans, Rhodococcus erythropolis AN12, Deinococcus radiodurans R1]; echinenone + 2 reduced acceptor + 2 O2 -> canthaxanthin + 2 acceptor + 3 H2O [Rhodococcus erythropolis, Deinococcus radiodurans, Rhodococcus erythropolis AN12, Deinococcus radiodurans R1]
Function: metabolism (involved in carotenoid synthesis) [Rhodococcus erythropolis, Deinococcus radiodurans]
Cloning: expression of DR0093 in the Escherichia coli strain that accumulates beta-carotene results in a carotenoid mixture containing 32% canthaxanthin and 27% echinenone [Deinococcus radiodurans]; expression of the beta-carotene ketolase gene in an Escherichia coli strain which accumulates beta-carotene results in the production of canthaxanthin [Rhodococcus erythropolis]
Names used: beta-carotene ketolase [Rhodococcus erythropolis, Deinococcus radiodurans]; CrtO [Rhodococcus erythropolis]; CrtO ketolase [Rhodococcus erythropolis]; DR0093 [Deinococcus radiodurans]

Ojima, K.; Breitenbach, J.; Visser, H.; Setoguchi, Y.; Tabata, K.; Hoshino, T.; van den Berg, J.; Sandmann, G. Cloning of the astaxanthin synthase gene from Xanthophyllomyces dendrorhous (Phaffia rhodozyma) and its assignment as a beta-carotene 3-hydroxylase/4-ketolase (2006), Mol. Genet. Genomics, 275, 148-158 .
Organisms: Phaffia rhodozyma, Phaffia rhodozyma ATCC 96594
Substrates and products: beta-carotene + 2 reduced acceptor + 2 O2 -> echinenone + 2 acceptor + 3 H2O (the enzyme from the yeast Xanthophyllomyces dendrorhous is bifunctional and also catalyses the activity of beta-carotene 3-hydroxylase) [Phaffia rhodozyma, Phaffia rhodozyma ATCC 96594]; echinenone + 2 reduced acceptor + 2 O2 -> canthaxanthin + 2 acceptor + 3 H2O (the enzyme from the yeast Xanthophyllomyces dendrorhous is bifunctional and also catalyses the activity of beta-carotene 3-hydroxylase) [Phaffia rhodozyma, Phaffia rhodozyma ATCC 96594]
Cofactors: cytochrome P450 (a CYP3A type cytochrome P450 enzyme) [Phaffia rhodozyma]
Names used: beta-carotene 3-hydroxylase/4-ketolase (the enzyme from the yeast Xanthophyllomyces dendrorhous is bifunctional and also catalyses the activity of beta-carotene 3-hydroxylase) [Phaffia rhodozyma]

Kildegaard, K.R.; Adiego-Perez, B.; Domenech Belda, D.; Khangura, J.K.; Holkenbrink, C.; Borodina, I. Engineering of Yarrowia lipolytica for production of astaxanthin (2017), Synth. Syst. Biotechnol., 2, 287-294 .
Organisms: Paracoccus sp. N81106
Protein: crtW (P54972)
Application: nutrition (engineering of Yarrowia lipolytica for de novo production of the food and feed additive astaxanthin by fermentation. The astaxanthin-producing Yarrowia lipolytica shows great promise for employment in biological astaxanthin production. The genes for beta-carotene biosynthesis: bi-functional phytoene synthase/lycopene cyclase (crtYB) and phytoene desaturase (crtI) from Xanthophyllomyces dendrorhousa are introduced. The activities of 3-hydroxy-3-methylglutaryl-coenzyme A reductase (HMG1) and geranylgeranyl diphosphate synthase (GGS1/crtE) in the best producing strain and optimized. Downregulation of the competing squalene synthase SQS1 increases the beta-carotene titer. Then a beta-carotene ketolase (crtW) from Paracoccus sp. N81106 and hydroxylase (crtZ) from Pantoea ananatis are introduced to convert beta-carotene into astaxanthin. The constructed strain accumulates 10.4 mg/l of astaxanthin but also accumulates astaxanthin biosynthesis intermediates, 5.7 mg/l canthaxanthin, and 35.3 mg/l echinenone. The copy numbers of crtZ and crtW are optimized to obtain 3.5 mg/g dry cell weight (54.6 mg/l) of astaxanthin in a microtiter plate cultivation)
Names used: CrtW

Shindo, K.; Hasunuma, T.; Asagi, E.; Sano, A.; Hotta, E.; Minemura, N.; Miyake, C.; Maoka, T.; Misawa, N. 4-Ketoantheraxanthin, a novel carotenoid produced by the combination of the bacterial enzyme beta-carotene ketolase CrtW and endogenous carotenoid biosynthetic enzymes in higher plants (2008), Tetrahedron Lett., 49, 3294-3296 .
Organisms: Brevundimonas sp. NBRC 101024
Protein: Q4W8B8
Substrates and products: antheraxanthin + 2 reduced acceptor + 2 O2 -> (3S,3'S,5'R,6'S)-5',6'-epoxy-3,3'-dihydroxy-beta,beta-caroten-4-one + 2 acceptor + 3 H2O
Cloning: the genes coding for CrtW and CrtZ from Brevundimonas sp. SD21211 are introduced into Nicotiana tabacum by transplastomic engineering (plastid-transformation engineering) and expressed successfully
Application: synthesis (synthesis of the 4-ketoantheraxanthin by Nicotiana tabacum by combination of the CrtW and CrtZ genes from Brevundimonas sp. SD21211 and the endogenous carotenoid biosynthesis enzymes)
Names used: CrtW

Zhou, Y.; Huang, H.; Li, J.; Wang, R.; Luo, S.; Wu, T.; Zhong, Y. Transient expression of beta-carotene ketolase of Chlamydomonas reinhardtii in pumpkin fruit (2017), Acta Hortic. Sin., 44, 2126-2134 .
Organisms: Chlamydomonas reinhardtii
Variants: Agrobacteria that contain vector pBI121-CMTPCRBKT with gene CrBKT and the control vector pBI121 are individually injected into the pumpkin fruits at 2, 5, 10, 15, and 25 days after pollination, respectively, the fruit pulp is light reddish in 2-day and 5-day fruits with darker color in pulp of 5-day fruit while there is no red pigment accumulated in more than 10-day fruits. The accumulated red pigments are canthaxanthin and astaxanthin. CrBKT is expressed in the transformed tissue. The CrBKT gene can be only expressed in less than 5-day fruit and it can convert carotenoid in young pumpkin into ketocarotenoid. But the expression of exogenous gene is integrated into the flesh tissue of ripening fruits
Cloning: gene CrBKT, functional recombinant expression of beta-carotene ketolase from Chlamydomonas reinhardtii in pumpkin via transformation by Agrobacterium sp.
Names used: beta-carotene ketolase; CrBKT

Zhou, P.; Li, M.; Shen, B.; Yao, Z.; Bian, Q.; Ye, L.; Yu, H. Directed coevolution of beta-carotene ketolase and hydroxylase and its application in temperature-regulated biosynthesis of astaxanthin (2019), J. Agric. Food Chem., 67, 1072-1080 .
Organisms: Haematococcus lacustris
Protein: Haematococcus pluvialis
Natural substrates and products: beta-carotene + 2 O2 + 2 reduced acceptor -> echinenone + 3 H2O + 2 acceptor; echinenone + 2 O2 + 2 reduced acceptor -> canthaxanthin + 3 H2O + 2 acceptor; poor efficiency of beta-carotene ketolation and hydroxylation, as well as the adverse effect of astaxanthin accumulation on cell growth, in vivo. Canthxanthin is produced by beta-carotene ketolase, ObktM, from beta-carotene, canthaxanthin is then further metabolized by a beta-carotene hydroxylase, CrtZ, in the engineered yeast strain expressing both enzymes from Haematococcus pluvialis and Xanthophyllomyces dendrorhous, respectively
Variants: H165R/V264D/F298Y/M1T/N188D/L271R (site-directed mutagenesis, mutant OBKTM29 shows the best performance among all OBKTM mutants obtained by directed coevolution); construction of an efficient astaxanthin-producing Saccharomyces cerevisiae strain BY4741 by combining protein engineering and dynamic metabolic regulation. First, superior mutants of beta-carotene ketolase and beta-carotene hydroxylase are obtained by directed coevolution to accelerate the conversion of beta-carotene to astaxanthin. Subsequently, the Gal4M9-based temperature-responsive regulation system is introduced to separate astaxanthin production from cell growth. Finally, 235 mg/l of (3S,3'S)-astaxanthin is produced by two-stage, high-density fermentation. Color-based high-throughput screening for directed coevolution of beta-carotene ketolase and beta-carotene hydroxylase
Temperature optimum: 30 °C (in vivo assay at)
Cloning: gene ObktM, recombinant expression of wild-type and mutant enzymes in Saccharomaces cerevisiae strain BY4741, coexpression with gene OcrtZ encoding a beta-carotene 3-hydroxylase
Names used: beta-carotene ketolase; ObktM; OBKTM29 (mutant enzyme)